Chlorine
organism not stated, Comparative Toxicogenomics Database, MeSH D002713

Chlorine results in increased activity of protein:
- TRPA1 (PMID 20601631)

Interactions in context:
- GCG protein results in decreased uptake of Chlorine (PMID 1554362)
- Chlorine affects the reaction [Benzene binds to GRIN1 protein] (PMID 18488496)
- INS protein results in increased uptake of Chlorine (PMID 1554362)
